Pathway figure: H2O2-modulated permeability increase and cytoskeleton reorganization via MARCKS phosphorylation in endothelial cells
Paper: MARCKS protein mediates hydrogen peroxide regulation of endothelial permeability. Benjamin Y. Jin, et al. Proc Natl Acad Sci U S A. 2012 Sep 11;109(37):14864-14869. PMC3443126, Fig. 7
Automatic matches of the figure's words to Homo sapiens gene names (unchecked): MARCKS, RAC1, PLCG1, ABL1, ABI1

Caption: A model for H2O2-modulated permeability increase and cytoskeleton reorganization via MARCKS phosphorylation in endothelial cells. This figure shows a model for H2O2 modulation of endothelial permeability and cytoskeleton rearrangement via MARCKS phosphorylation in endothelial cells. Data presented in this article indicate that H2O2 promotes MARCKS phosphorylation through a Rac1/Abl1/PLCγ1/PKCδ signaling pathway, associated with increased endothelial permeability and cytoskeleton reorganization. Some of the components of this pathway, such as PKCδ, may have additional roles in the modulation of basal endothelial permeability (see ).
